4-hydroxymandelate degradation (MetaCyc pathway; reactions matched in BKMS-react)

- mandelate racemase (EC 5.1.2.2): p-hydroxy-D-mandelate = p-hydroxy-L-mandelate
   note: natural substrates
   ids: KEGG R04161; MetaCyc HYDROXY-MANDELATE-RACEMASE-RXN; BRENDA BS186625
-  (EC 1.1.5): (S)-4-hydroxymandelate + electron-transfer quinone = 4-hydroxyphenylglyoxylate + electron-transfer quinol
   note: natural substrates
   ids: MetaCyc 4-HYDROXYMANDELATE-OXY-RXN
- benzoylformate decarboxylase (EC 4.1.1.7): 4-Hydroxyphenylglyoxylate <=> 4-Hydroxybenzaldehyde + CO2
   note: natural substrates
   ids: KEGG R02672; MetaCyc HYDROXYBENZOYLFORMATE-DECARBOXYLASE-RXN
- benzaldehyde dehydrogenase (NAD+) (EC 1.2.1.28) [Homo sapiens ALDH1A1, ALDH1B1, ALDH3A1, ALDH3B1; Mus musculus Aldh1a1, Aldh1b1, Aldh3a1, Aldh3b1; Bacillus subtilis subsp. subtilis str. 168 yfmT]; aryl-aldehyde dehydrogenase (EC 1.2.1.29); aldehyde dehydrogenase (NAD+) (EC 1.2.1.3) [Homo sapiens ALDH1A1, ALDH1B1, ALDH3A2, ALDH3B2, ALDH7A1, ALDH9A1, ALDH2; Mus musculus Aldh1a1, Aldh1a7, Aldh1b1, Aldh3a2, Aldh3b2, Aldh3b3, Aldh7a1, Aldh9a1, Aldh2; Saccharomyces cerevisiae S288C ALD2, ALD3, HFD1; Arabidopsis thaliana ALDH22A1, ALDH2B4, ALDH2B7, ALDH2C4, ALDH3F1, ALDH3H1, ALDH3I1, ALDH7B4; Bacillus subtilis subsp. subtilis str. 168 ywdH, aldX, dhaS, aldY]; 4-hydroxybenzaldehyde dehydrogenase (NAD+) (EC 1.2.1.64) [Saccharomyces cerevisiae S288C HFD1]; salicylaldehyde dehydrogenase (EC 1.2.1.65); vanillin dehydrogenase (EC 1.2.1.67) [Bacillus subtilis subsp. subtilis str. 168 yfmT]; 4-hydroxybenzaldehyde dehydrogenase (NADP+) (EC 1.2.1.96): 4-hydroxybenzaldehyde + NAD+ + H2O = 4-hydroxybenzoate + NADH + H+
   note: natural substrates
   ids: KEGG R01293; MetaCyc HYDROXYBENZALDEHYDE-OXIDATION-NAD-RXN,RXN-13394_WOP; SABIO-RK 1508; BRENDA BR29420
- aldehyde dehydrogenase (NADP+) (EC 1.2.1.4) [Saccharomyces cerevisiae S288C ALD5, ALD6; Escherichia coli K-12 aldB]; aldehyde dehydrogenase [NAD(P)+] (EC 1.2.1.5) [Homo sapiens ALDH3A1, ALDH3B1; Mus musculus Aldh3a1, Aldh3b1; Saccharomyces cerevisiae S288C ALD4]; vanillin dehydrogenase (EC 1.2.1.67) [Bacillus subtilis subsp. subtilis str. 168 yfmT]; benzaldehyde dehydrogenase (NADP+) (EC 1.2.1.7) [Homo sapiens ALDH3A1, ALDH3B1; Mus musculus Aldh3a1, Aldh3b1]; 4-hydroxybenzaldehyde dehydrogenase (NADP+) (EC 1.2.1.96): 4-hydroxybenzaldehyde + NADP+ + H2O = 4-hydroxybenzoate + NADPH + 2 H+
   note: natural substrates
   ids: KEGG R01294; MetaCyc HYDROXYBENZALDEHYDE-OXIDATION-NADP-RXN,RXN-13394; SABIO-RK 1509; BRENDA BR51337
- 4-hydroxybenzoate 3-monooxygenase (EC 1.14.13.2); 4-hydroxybenzoate 3-monooxygenase [NAD(P)H] (EC 1.14.13.33): 4-hydroxybenzoate + NADPH + H+ + O2 = 3,4-dihydroxybenzoate + NADP+ + H2O
   note: NADH (ec 1.14.13.33, see R1296); natural substrates
   ids: KEGG R01298; MetaCyc 1.14.13.33-RXN,4-HYDROXYBENZOATE-3-MONOOXYGENASE-RXN; BRENDA BR36759
Gene names in square brackets are Swiss-Prot proteins with that EC number.